Reaction: shikimate (MNXM602) [side 1] = shikimate (MNXM602) [side 2]
Mass and charge balanced. Transport between compartments.
Compounds:
- shikimate (MNXM602; chebi:36208), C7H9O5, charge -1, SMILES O=C([O-])C1=C[C@@H](O)[C@@H](O)[C@H](O)C1

The same reaction in each source database:
- BiGG: Shikimate [model boundary] = Shikimate [extracellular]
- BiGG: Shikimate [periplasm] = Shikimate [extracellular]
- ModelSEED: Shikimate [inside] = Shikimate [outside]

Names: Shikimate exchange; Shikimate transport via diffusion (extracellular to periplasm); shikimate transport via diffusion (extracellular to periplasm); SKMtex; shikimate transport via diffusion; transport of shikimate (passive); TR_met1115_c_p

Source identifiers: BiGG EX_skm_e, BiGG SKMtex, ModelSEED rxn09257, ModelSEED rxn33330
MetaNetX MNXR104394
